Or1e21 (MGI:MGI:3030214)
GO-CAM causal activity model. Organism: Mus musculus.

Annotated activities:
- Or1e21 acts causally upstream of or within G protein-coupled receptor signaling pathway [sequence alignment: PMID 14611657]
- Or1e21 acts causally upstream of or within sensory perception of smell [sequence alignment: PMID 14611657]
- Or1e21 has olfactory receptor activity [sequence alignment: PMID 14611657]
Other statements:
- Or1e21 (located in membrane) [sequence alignment: PMID 14611657]